A compound

## Properties
Formula: C20H26O5
Exact mass: 346.1780
Mol weight: 346.42

## Reactions
S-Adenosyl-L-methionine + Gibberellin A4 <=> S-Adenosyl-L-homocysteine + this compound (R10450, EC 2.1.1.276)

## Classification
Lipids > PR  Prenol lipids > PR01 Isoprenoids > PR0104 C20 isoprenoids (diterpenes) > PR010417 Gibberellins

Name of this compound: Methyl gibberellin A4
KEGG compound C20633

## Cross-references
PubChem: 172232357
